Relations of Homo sapiens MB in Comparative Toxicogenomics Database, through Pathway Commons
Gene-to-gene relations here were derived automatically, often by joining two papers through a shared chemical. They need not mean that one gene acts on the other.

MB controls consumption of cumene hydroperoxide [PMID 8855949].
MB has its expression controlled by CARM1 [PMID 23699174]; INS [PMID 20699433]; NOG [PMID 27188386]; PRMT1 [PMID 23699174].
MB has its state changed by BCHE [PMID 5412891, 8217179].
MB is affected by 17beta-estradiol [PMID 19484750, 19619570, 25321415, 32145629]; 2,3,7,8-tetrachlorodibenzodioxine [PMID 18495758, 19619570, 20106945, 21570461, 21632981, 22298810 and 1 more]; Aflatoxin B2 alpha [PMID 30157460]; CGP 52608 [PMID 28238834]; Copper [PMID 24708542]; O-methyleugenol [PMID 32234424]; S-(1,2-dichlorovinyl)-L-cysteine [PMID 35811015]; Vitamin E [PMID 19244175]; aflatoxin B1 [PMID 27153756]; atrazine [PMID 1916698]; benzo[a]pyrene [PMID 27901495, 30157460]; benzo[e]pyrene [PMID 30157460]; bisphenol A [PMID 25181051, 27178563, 33476716, 37567409]; cerium trichloride [PMID 28954213]; dorsomorphin [PMID 27188386]; doxorubicin [PMID 28940058, 29803840]; entinostat [PMID 26272509, 27188386]; gallic acid [PMID 34408198]; hydrogen peroxide [PMID 8855949]; ivermectin [PMID 32959892]; lipopolysaccharide [PMID 20699433, 35811015]; methapyrilene [PMID 30157460]; nickel atom [PMID 24768652, 25583101]; perfluorononanoic acid [PMID 25812627]; perfluorooctanoic acid [PMID 25812627].
MB is affected by sodium arsenite [PMID 23699174]; succinylcholine [PMID 8217179]; sulforaphane [PMID 31838189]; sunitinib [PMID 31533062]; triclosan [PMID 30510588]; urethane [PMID 28818685]; valproic acid [PMID 24935251, 29154799].
MB is in a complex with RORA.